TTYH3 (tweety homolog 3 (Drosophila))
Signalling relations curated in SPIKE. Organism: Homo sapiens.

- Upstream: MIR122 inhibits (-) TTYH3. Luciferase activity assay [Tsai 2009, PMID 19296470]
- Interacts with: MAPK3 (Y2H) [PMID 18624398]